Carbon fixation pathways in prokaryotes in Streptomyces albus J1074
Subsystem of Salb-GEM, a genome-scale metabolic model of Streptomyces albus J1074. It holds 2 reactions and 3 genes.
The model file names no subsystems; reactions are grouped by the subsystem or pathway that their identifiers have in BiGG, VMH, KEGG or MetaCyc, so a group may be only a fragment of its pathway.

reaction | equation | compartment | EC | gene rule | PMID
(R)-Methylmalonyl-CoA CoA-carbonylmutase | (R)-Methylmalonyl-CoA ⇌ Succinyl-CoA | cytoplasm | 5.4.99.2 | XNR_4666 | -
3-hydroxypropionate:NADP+ oxidoreductase | NADP+ + 3-Hydroxypropanoate ⇌ H+ + Malonate semialdehyde + NADPH | cytoplasm | 1.1.1.-, 1.1.1.298 | XNR_3548 or XNR_4141 | -

Genes: XNR_4666, XNR_3548, XNR_4141